MNXR149205: 2-hydroxy-3-carboxy-6-oxo-7-methylocta-2,4-dienoate carboxy-lyase

Reaction: CO2 (MNXM13) + 2-hydroxy-7-methyl-6-oxo-(2E,4E)-octadienoate (MNXM734555) = H(+) (MNXM1) + 3-carboxy-2-hydroxy-7-methyl-6-oxo-(2Z,4Z)-octadienoate (MNXM734624)
Mass and charge balanced.
Compounds:
- CO2 (MNXM13; chebi:16526), CO2, charge 0, SMILES O=C=O
- 2-hydroxy-7-methyl-6-oxo-(2E,4E)-octadienoate (MNXM734555; chebi:79380), C9H11O4, charge -1, SMILES CC(C)C(=O)/C=C\C=C(\O)C(=O)[O-]
- H(+) (MNXM1; mnx:PROTON), H, charge 1, SMILES [H+]
- 3-carboxy-2-hydroxy-7-methyl-6-oxo-(2Z,4Z)-octadienoate (MNXM734624; chebi:28977), C10H10O6, charge -2, SMILES CC(C)C(=O)/C=C\C(C(=O)[O-])=C(\O)C(=O)[O-]
EC numbers: 4.1.1.-

The same reaction in each source database:
- KEGG R05377 (2-hydroxy-3-carboxy-6-oxo-7-methylocta-2,4-dienoate carboxy-lyase): 2-Hydroxy-3-carboxy-6-oxo-7-methylocta-2,4-dienoate <=> 2-Hydroxy-6-oxo-7-methylocta-2,4-dienoate + CO2
- Rhea 42572: 3-carboxy-2-hydroxy-7-methyl-6-oxo-(2Z,4Z)-octadienoate + H(+) = 2-hydroxy-7-methyl-6-oxo-(2E,4E)-octadienoate + CO2
